EC 4.1.1.50: adenosylmethionine decarboxylase (BRENDA) (part 2 of 5)
Reaction: S-adenosyl-L-methionine = S-adenosyl 3-(methylsulfanyl)propylamine + CO2

Cacciapuoti, G.; Porcelli, M.; de Rosa, M.; Gambacorta, A.; Bertoldo, C.; Zappia, V. S-Adenosylmethionine decarboxylase from the thermophilic archaebacterium Sulfolobus solfataricus (1991), Eur. J. Biochem., 199, 395-400.
Organisms: Saccharolobus solfataricus
Natural substrates and products: S-adenosyl-L-methionine -> ? (major regulatory enzyme in polyamine biosynthesis)
Substrates and products: S-adenosyl-L-methionine -> (5-deoxy-5-adenosyl)(3-aminopropyl)methylsulfonium salt + CO2
Metals and ions: no requirement for a divalent metal ion
Activators (+): putrescine (no requirement); pyruvate (covalently linked prosthetic group); pyruvate (contains approximately 0.8 mol pyruvate per mol of enzyme)
Inhibitors (-): methylglyoxal bis(guanylhydrazone) (competitive); NaCNBH3 (in presence of substrate or product)
KM: 0.96 mM for S-adenosylmethionine
Specific activity: 0.012 µmol/min/mg
Subunits: monomer (1 * 32000, SDS-PAGE)
Molecular weight: 32000 Da (1 * 32000, SDS-PAGE); 36000 Da (gel filtration)
pH optimum: 7.4
Temperature optimum: 75 °C
Temperature range: 50-90 °C (50°C: about 45% of maximal activity, 90°C: about 60% of maximal activity)
Thermal stability: 50 °C (16 h, stable); 70 °C (16h, 20% loss of activity); 100 °C (1 h, 80% loss of activity)

Autelli, R.; Stjernborg, L.; Khomutov, A.R.; Khomutov, R.M.; Persson, L. Regulation of S-adenosylmethionine decarboxylase in L1210 leukemia cells (1991), Eur. J. Biochem., 196, 551-556.
Organisms: Mus musculus
Natural substrates and products: S-adenosyl-L-methionine -> ? (major regulatory enzyme in polyamine biosynthesis)
Substrates and products: S-adenosyl-L-methionine -> (5-deoxy-5-adenosyl)(3-aminopropyl)methylsulfonium salt + CO2
Inhibitors (-): S-(5'-Adenosyl)-methylthio-2-aminooxyethane (potent irreversible inhibitor)
Source tissue: L-1210 cell

Ferioli, M.E.; Candiani, R.; Rocca, E.; Scalabrino, G. Changes in inhibition of S-adenosyl-L-methionine decarboxylase in regenerating rat liver (1989), Biogenic Amines, 6, 513-524.
Organisms: Rattus norvegicus
Substrates and products: S-adenosyl-L-methionine -> (5-deoxy-5-adenosyl)(3-aminopropyl)methylsulfonium salt + CO2
Inhibitors (-): 2'-Chlorodeoxyadenosine; 5'-methylthioadenosine; methylglyoxal bis(guanylhydrazone); spermine (inhibits the enzyme from liver from sham-operated rats, no effect on regenerating liver enzyme)
Source tissue: liver (regenerating liver and liver from sham-operated rats)

Loeser, C.; Fitting, T.; Fölsch, U.R. Importance of intracellular S-adenosylmethionine decarboxylase activity for regulation of camostate-induced pancreatic polyamine metabolism and growth: In vivo effect of two novel S-adenosylmethionine decarboxylase inhibitors (1997), Digestion, 58, 258-265.
Organisms: Rattus norvegicus
Substrates and products: S-adenosyl-L-methionine -> (5-deoxy-5-adenosyl)(3-aminopropyl)methylsulfonium salt + CO2
Inhibitors (-): 4-Amidinoindan-1-(2'-amidino)hydrazone (i.e. CGP 48664); 5'-([(Z)-4-Amino-2-butenyl]methylamino)-5'-deoxyadenosine (i.e. MDL 73811)
Source tissue: pancreas

Svensson, F.; Mett, H.; Persson, L. CGP 48664, a potent and specific S-adenosylmethionine decarboxylase inhibitor: effects on regulation and stability of the enzyme (1997), Biochem. J., 322, 297-302.
Organisms: Mus musculus
Natural substrates and products: S-adenosyl-L-methionine -> ? (major regulatory enzyme in polyamine biosynthesis)
Substrates and products: S-adenosyl-L-methionine -> (5-deoxy-5-adenosyl)(3-aminopropyl)methylsulfonium salt + CO2
Inhibitors (-): 4-Amidinoindan-1-(2'-amidino)hydrazone; aminoguanidine (irreversible); methylglyoxal bis(guanylhydrazone)
Source tissue: L-1210 cell
Application: pharmacology (potential target for therapeutic agents against various parasitic diseases and proliferating disorders)

Birkholtz, L.M.; Wrenger, C.; Joubert, F.; Wells, G.A.; Walter, R.D.; Louw, A.I. Parasite-specific inserts in the bifunctional S-adenosylmethionine decarboxylase/ornithine decarboxylase of Plasmodium falciparum modulate catalytic activities and domain interactions (2004), Biochem. J., 377, 439-448.
Organisms: Plasmodium falciparum
Protein: Q9U8D4 (bifunctional enzyme, S-adenosylmethionine decarboxylase/ornithine decarboxylase)
Variants: deletion of parasite-specific regions, analysis of influence on catalytic activities and domain interactions, co-incubation of monofunctional heterotetrameric S-adenosyl-L-methionine decarboxylase domain with monofunctional, homodimeric ornithine decarboxylase domain produces an active hybrid complex of 330,000 Da

Xiong, H.; Stanley, B.A.; Pegg, A.E. Role of cysteine-82 in the catalytic mechanism of human S-adenosylmethionine decarboxylase (1999), Biochemistry, 38, 2462-2470.
Organisms: Homo sapiens
Protein: recombinant protein, expression in Escherichia coli
Reaction and mechanism: S-adenosyl-L-methionine = S-adenosyl 3-(methylsulfanyl)propylamine + CO2 (mechanism)
Inhibitors (-): iodoacetic acid
Post-translational modification: proteolytic modification (proenzyme of 39600 Da is cleaved to alpha subunit, 30600 Da, and beta subunit, 8900 Da)
Variants: C82A (reduced enzymic activity, no inhibition by iodoacetic acid)
Subunits: x * 39600, proenzyme, x * 30600, alpha, + x * 8900, beta, SDS-PAGE
Molecular weight: 8900 Da (x * 39600, proenzyme, x * 30600, alpha, + x * 8900, beta, SDS-PAGE); 30600 Da (x * 39600, proenzyme, x * 30600, alpha, + x * 8900, beta, SDS-PAGE); 39600 Da (x * 39600, proenzyme, x * 30600, alpha, + x * 8900, beta, SDS-PAGE)

Kinch, L.N.; Phillips, M.A. Single-turnover kinetic analysis of Trypanosoma cruzi S-adenosylmethionine decarboxylase (2000), Biochemistry, 39, 3336-3343.
Organisms: Trypanosoma cruzi
Reaction and mechanism: S-adenosyl-L-methionine = S-adenosyl 3-(methylsulfanyl)propylamine + CO2 (kinetic analysis, inverse solvent isotope effect)
Substrates and products: S-adenosyl-L-methionine -> (5-deoxy-5-adenosyl)(3-aminopropyl)methylsulfonium salt + CO2
kcat: 6 s-1 for S-adenosyl-methionine (in presence of putrescine)
Variants: C82A (drastically reduced single turnover rate, no solvent isotope effect, C82 may function as a general aci/base in catalysis)

Tolbert, W.D.; Ekstrom, J.L.; Mathews, II; Secrist, J.A., 3rd; Kapoor, P.; Pegg, A.E.; Ealick, S.E. The structural basis for substrate specificity and inhibition of human S-adenosylmethionine decarboxylase (2001), Biochemistry, 40, 9484-9494.
Organisms: Homo sapiens
Protein: AMD1 (P17707)
Subunits: enzyme forms a four-layer alpha-beta-beta-alpha sandwich, crystallization data
Crystal structure: in complex with different inhibitors and with a substrate analogue

Clyne, T.; Kinch, L.N.; Phillips, M.A. Putrescine activation of Trypanosoma cruzi S-adenosylmethionine decarboxylase (2002), Biochemistry, 41, 13207-13216.
Organisms: Trypanosoma cruzi
Protein: recombinant enzyme, His-tag, expression in Escherichia coli
Post-translational modification: proteolytic modification (processing does not require putrescine)
Variants: D174A (protein is fully processed, but no putrescine binding or activation); E15A (protein is fully processed, no influence on putrescine binding); E256A (protein is fully processed, no influence on putrescine binding); I80K/S178E (protein is fully processed, no influence on putrescine binding); R13L (no processing of enzyme)

Bennett, E.M.; Ekstrom, J.L.; Pegg, A.E.; Ealick, S.E. Monomeric S-adenosylmethionine decarboxylase from plants provides an alternative to putrescine stimulation (2002), Biochemistry, 41, 14509-14517.
Organisms: Solanum tuberosum
Protein: SAMDC (Q04694)

Ndjonka, D.; Zou, Y.; Bi, X.; Woster, P.; Walter, R.D.; Luersen, K. The activator-binding site of Onchocerca volvulus S-adenosylmethionine decarboxylase, a potential drug target (2003), Biol. Chem., 384, 1195-1201.
Organisms: Homo sapiens, Onchocerca volvulus
Activators (+): 1,15-diamino-4,12-diazapentadecane [Onchocerca volvulus]; 1,5-Diaminopentane (57% of activation by putrescine) [Onchocerca volvulus]; 1,6-diaminohexane (58% of activation by putrescine) [Onchocerca volvulus]; 1,7-Diaminoheptane (45% of activation by putrescine) [Onchocerca volvulus]; 33-003 [Onchocerca volvulus]; N1-acetylspermidine (60% of activation by putrescine) [Onchocerca volvulus]; PMW-2000-11-13-5 [Onchocerca volvulus]; putrescine [Onchocerca volvulus]; spermidine (82% of activation by putrescine) [Onchocerca volvulus]; spermine (13% of activation by putrescine) [Onchocerca volvulus]; YZ-33-046 [Onchocerca volvulus]; YZ-33-050C [Onchocerca volvulus]
Inhibitors (-): BW-1 (85% inhibition at 2 mM, in presence of 2 mM putrescine, degree of inhibition depends on actual putrescine abundance) [Homo sapiens]; BW-1 (99% inhibition at 2 mM, in presence of 2 mM putrescine, degree of inhibition depends on actual putrescine abundance) [Onchocerca volvulus]; MDL 27695 (44% inhibition at 2 mM, in presence of 2 mM putrescine) [Homo sapiens]; MDL 27695 (86% inhibition at 2 mM, in presence of 2 mM putrescine) [Onchocerca volvulus]; PMW-2000-11-13-1 (52% inhibition at 2 mM, in presence of 2 mM putrescine) [Homo sapiens]; PMW-2000-11-13-1 (97% inhibition at 2 mM, in presence of 2 mM putrescine) [Onchocerca volvulus]; RHW-17-69-75 (45% inhibition at 2 mM, in presence of 2 mM putrescine) [Homo sapiens]; RHW-17-69-75 (97% inhibition at 2 mM, in presence of 2 mM putrescine) [Onchocerca volvulus]
Specific activity: 1.3 µmol/min/mg (without activator) [Onchocerca volvulus]; 8 µmol/min/mg (plus 2 mM 1,15-diamino-4,12-diazapentadecane) [Onchocerca volvulus]; 8 µmol/min/mg (plus 2 mM 33-003) [Onchocerca volvulus]; 19 µmol/min/mg (pus 2 mM YZ-33-050C) [Onchocerca volvulus]; 26 µmol/min/mg (plus 2 mM PMW-2000-11-13-5) [Onchocerca volvulus]; 46 µmol/min/mg (plus 2 mM YZ-33-046) [Onchocerca volvulus]; 79 µmol/min/mg (plus 2 mM putrescine) [Onchocerca volvulus]; 121 µmol/min/mg (plus 2 mM YZ-33-050C) [Homo sapiens]; 148 µmol/min/mg (plus 2 mM 33-003) [Homo sapiens]; 152 µmol/min/mg (plus 2 mM PMW-2000-11-13-5) [Homo sapiens]; 176 µmol/min/mg (plus 2 mM YZ-33-046) [Homo sapiens]; 180 µmol/min/mg (plus 2 mM 1,15-diamono-4,12-diazapentadecane) [Homo sapiens]; 410 µmol/min/mg (plus 2 mM putrescine) [Homo sapiens]

Ndjonka, D.; Da'dara, A.; Walter, R.D.; Luersen, K. Caenorhabditis elegans S-adenosylmethionine decarboxylase is highly stimulated by putrescine but exhibits a low specificity for activator binding (2003), Biol. Chem., 384, 83-91.
Organisms: Caenorhabditis elegans
Substrates and products: S-adenosyl-L-methionine -> (5-deoxy-5-adenosyl)(3-aminopropyl)methylsulfonium salt + CO2
Activators (+): putrescine (enhances activity up to 350fold); spermidine (250fold increase of catalytic activity at 2 mM); spermine (90fold increase of catalytic activity at 2 mM)
KM: 0.115 mM for S-adenosyl-L-methionine (in presence of 2 mM putrescine); 0.47 mM for S-adenosyl-L-methionine (in presence of 0.5 mM putrescine); 1 mM for S-adenosyl-L-methionine (in presence of 0.3 mM putrescine)
Specific activity: 0.0005 µmol/min/mg (without activator)
Post-translational modification: proteolytic modification
Variants: D190N (reduced activation by putrescine, spermidine or spermine); E194Q (strongly enhanced basic activity, little activation by putrescine, spermidine or spermine); E274Q (slightly enhanced basic activity, reduced activation by putrescine, spermidine or spermine); E33Q (drastically reduced activation by putrescine, no activation by spermidine or spermine, no complete processing of pro-protein); K95A (no activation, no complete processing of pro-protein); R91A (drastically reduced activation by putrescine, spermidine or spermine, no complete processing of pro-protein); S128A (drastically reduced activation by putrescine, spermidine or spermine); S83A (no activation, no processing of pro-protein); T192A (slightly enhanced basic activity, reduced activation by putrescine, spermidine or spermine)

Nasizadeh, S.; Persson, L. Extremely rapid turnover of S-adenosylmethionine decarboxylase in Crithidia fasciculata (2003), FEBS Lett., 553, 131-134.
Organisms: Crithidia fasciculata
Protein: increase in enzyme activity during exponential growth
Substrates and products: S-adenosyl-L-methionine -> (5-deoxy-5-adenosyl)(3-aminopropyl)methylsulfonium salt + CO2
Activators (+): putrescine (strong)
Inhibitors (-): methylglyoxal-bis(guanylhydrazone) (50% inhibition at 0.012 mM)
KM: 0.2 mM for S-adenosyl-L-methionine (pH 7.5, 28)
Post-translational modification: half-life of enzyme is about 3 min

Nishimura, K.; Nakatsu, F.; Kashiwagi, K.; Ohno, H.; Saito, T.; Igarashi, K. Essential role of S-adenosylmethionine decarboxylase in mouse embryonic development (2002), Genes Cells, 7, 41-47.
Organisms: Mus musculus
Protein: enzyme is essential for embryonic development
Variants: targeted disruption of enzyme gene, heterozygous animals were viable, normal and fertile, homozygous embryos died early in embryonic development, homozygous blastocysts at E3.5 arrested cell proliferation which was rescued by addition of spermidine
Application: medicine (essential role of enzyme in embryonic development, polyamines are required for cell proliferation after E3.5)

Kim, A.D.; Graham, D.E.; Seeholzer, S.H.; Markham, G.D. S-Adenosylmethionine decarboxylase from the archaeon Methanococcus jannaschii: identification of a novel family of pyruvoyl enzymes (2000), J. Bacteriol., 182, 6667-6672.
Organisms: Methanocaldococcus jannaschii
Substrates and products: S-adenosyl-L-methionine -> ?
Metals and ions: no significant levels of metals
Inhibitors (-): not inhibitory are: MgCl2, CaCl2, EDTA, putrescine at 10 mM each, or KCl at 50 mM
KM: 0.12 mM for S-adenosyl-L-methionine (pH 7.4, 25°C); 0.6 mM for S-adenosyl-L-methionine (pH 7.4, 70°C)
Subunits: heterotetramer (2 * 6000, alpha, + 2 * 8000, beta, SDS-PAGE, 2 * 6793 * 2 * 6990, MALDI-TOF)
Molecular weight: 6000 Da (2 * 6000, alpha, + 2 * 8000, beta, SDS-PAGE, 2 * 6793 * 2 * 6990, MALDI-TOF); 6793 Da (2 * 6000, alpha, + 2 * 8000, beta, SDS-PAGE, 2 * 6793 * 2 * 6990, MALDI-TOF); 6990 Da (2 * 6000, alpha, + 2 * 8000, beta, SDS-PAGE, 2 * 6793 * 2 * 6990, MALDI-TOF); 8000 Da (2 * 6000, alpha, + 2 * 8000, beta, SDS-PAGE, 2 * 6793 * 2 * 6990, MALDI-TOF); 30000 Da (PAGE); 35000 Da (gel filtration)
Thermal stability: 70 °C (3 h, full stability)
Purification: after expression in Escherichia coli

Park, S.J.; Cho, Y.D. Identification of functionally important residues of Arabidopsis thaliana S-adenosylmethionine decarboxylase (1999), J. Biochem., 126, 996-1003.
Organisms: Arabidopsis thaliana
Protein: SAMDC1 (Q96286)
Substrates and products: L-lysine -> ?; S-adenosyl-L-methionine -> (5-deoxy-5-adenosyl)(3-aminopropyl)methylsulfonium salt + CO2
Inhibitors (-): MDL73811 (7% residual activity at 0.001 mM); methylglyoxal bis-(guanylhydrazone)
Ki: 0.00015 mM for methylglyoxal bis-(guanylhydrazone)
KM: 0.023 mM for S-adenosyl-L-methionine; 1.518 mM for lysine
Variants: C230A (minimal effect on caqtalytic activity); C50A (minimal effect on caqtalytic activity); C83A (10% residual enzymic activity); K81A (60% residual enzymic activity, altered substrate specificity)
pH optimum: 7
Temperature optimum: 37 °C

Park, S.J.; Cho, Y.D. Studies on the active site of the Arabidopsis thaliana S-adenosylmethionine decarboxylase: Lys81 residue involvement in catalytic activity (2000), J. Biochem. Mol. Biol., 33, 69-74.
Organisms: Arabidopsis thaliana
Protein: SAMDC1 (Q96286)
Inhibitors (-): Salicylaldehyde inactivation, substrate protects
Variants: K81A 6fold higher substrate specificity with lysine, higher pH-optimum
Purification: recombinant enzyme, expression in Escherichia coli
Renaturation: dialysis of salicylaldehyde inactivated enzyme restores
pH Range: 6.8 7.3 wild-type enzyme; 7.2 7.8 K81A mutant

Park, S.J.; Cho, Y.D. Structural roles of cysteine 50 and cysteine 230 residues in Arabidopsis thaliana S-adenosylmethionine decarboxylase (2002), J. Biochem. Mol. Biol., 35, 178-185.
Organisms: Arabidopsis thaliana
Protein: SAMDC1 (Q96286)
Variants: C230A (minimal effect on catalytic activity, thermally unstable, higher alpha-helix content and lower coiled-coil content than wild type); C50A (minimal effect on catalytic activity, thermally unstable, higher alpha-helix content and lower coiled-coil content than wild type)
Thermal stability: 50 °C (half-life 8 min); 60 °C (half-life 1.15 min); 70 °C (half-life 1.01 min)

Lu, Z.J.; Markham, G.D. Catalytic properties of the archaeal S-adenosylmethionine decarboxylase from Methanococcus jannaschii (2004), J. Biol. Chem., 279, 265-273.
Organisms: Methanocaldococcus jannaschii
Reaction and mechanism: S-adenosyl-L-methionine = S-adenosyl 3-(methylsulfanyl)propylamine + CO2 (kinetics, mechanism)
Substrates and products: S-adenosyl-L-methionine -> (5-deoxy-5-adenosyl)(3-aminopropyl)methylsulfonium salt + CO2 (high specificity)
Inhibitors (-): methylglyoxal bis(guanylhydrazone) (competitive, binds at a single site per enzyme heterodimer); NaCNBH3 (inactivation in presence of substrate)
Ki: 2-5 mM for methylglyoxal bis(guanylhydrazone)
KM: 0.095 mM for S-adenosyl-L-methionine (pH 7.5)
kcat: increase of turnover-number 38-fold at physiological temperature of 80°C; 0.0075 s-1 for S-adenosyl-L-methionine (22 °C, pH 7.5)

Kinch, L.N.; Scott, J.R.; Ullman, B.; Phillips, M.A. Cloning and kinetic characterization of the Trypanosoma cruzi S-adenosylmethionine decarboxylase (1999), Mol. Biochem. Parasitol., 101, 1-11.
Organisms: Trypanosoma cruzi
Protein: O76240
Substrates and products: S-adenosyl-L-methionine -> (5-deoxy-5-adenosyl)(3-aminopropyl)methylsulfonium salt + CO2
Activators (+): cadaverine (increase of kcat up to 9fold); putrescine (increase of kcat up to 9fold)
KM: addition of putrescine increases Km up to 2-fold; 0.05 mM for S-adenosyl-L-methionine (pH 8.0, 37°C, without putrescine)
Post-translational modification: proteolytic modification (autocatalytic processing of 42000 Da protein to 32000 + 10000 Da)
Subunits: tetramer (2 * 32000, alpha, + 2 * 10000, beta, SDS-PAGE, subunits derived from autocatalytically cleaved protein)
Molecular weight: 10000 Da (2 * 32000, alpha, + 2 * 10000, beta, SDS-PAGE, subunits derived from autocatalytically cleaved protein); 32000 Da (2 * 32000, alpha, + 2 * 10000, beta, SDS-PAGE, subunits derived from autocatalytically cleaved protein); 70000 Da (gel filtration)
Purification: recombinant enzyme, expressed in Escherichia coli

Taladriz, S.; Ramiro, M.J.; Hanke, T.; Larraga, V. S-adenosylmethionine decarboxylase from Leishmania infantum promastigotes: molecular cloning and differential expression (2002), Parasitol. Res., 88, 421-426.
Organisms: Leishmania infantum
Subunits: x * 46000, including His6-tag of recombinant protein, SDS-PAGE
Molecular weight: 46000 Da (x * 46000, including His6-tag of recombinant protein, SDS-PAGE)

Thu-Hang, P.; Bassie, L.; Safwat, G.; Trung-Nghia, P.; Christou, P.; Capell, T. Expression of a heterologous S-adenosylmethionine decarboxylase cDNA in plants demonstrates that changes in S-adenosyl-L-methionine decarboxylase activity determine levels of the higher polyamines spermidine and spermine (2002), Plant Physiol., 129, 1744-1754.
Organisms: Datura stramonium
Protein: SAMDC (Q96555) (recombinant protein expressed in Oryza sativa)
Application: biotechnology (overexpression of enzyme is sufficient for accumulation of spermidine in leaves and spermidine and spermine in seeds)

Li, Y.F.; Hess, S.; Pannell, L.K.; Tabor, C.W.; Tabor, H. In vivo mechanism-based inactivation of S-adenosylmethionine decarboxylases from Escherichia coli, Salmonella typhimurium, and Saccharomyces cerevisiae (2001), Proc. Natl. Acad. Sci. USA, 98, 10578-10583.
Organisms: Escherichia coli, Saccharomyces cerevisiae, Salmonella enterica subsp. enterica serovar Typhimurium
Protein: recombinant enzyme [Escherichia coli]; SPE2 (P21182) (recombinant enzyme, expression in Escherichia coli) [Saccharomyces cerevisiae]; recombinant enzyme, expression in Escherichia coli [Salmonella enterica subsp. enterica serovar Typhimurium]
Post-translational modification: side-chain modification (alkylation of a Cys residue, mechanism-based suicide inactivation) [Salmonella enterica subsp. enterica serovar Typhimurium, Saccharomyces cerevisiae]; side-chain modification (alkylation of Cys140, mechanism-based suicide inactivation) [Escherichia coli]

Chen, L.M.; Li, K.Z.; Miwa, T.; Izui, K. Overexpression of a cyanobacterial phosphoenolpyruvate carboxylase with diminished sensitivity to feedback inhibition in Arabidopsis changes amino acid metabolism (2004), Planta, 219, 440-449.
Organisms: Thermostichus vulcanus
Inhibitors (-): the enzyme is almost insensitive to feedback inhibition at neutral pH
Cloning: expression in Arabidopsis thaliana Heynh. under the control of the cauliflower mosaic virus 35S promoter. The overexpression causes unusual visible phenotypes to various extents in transformants grown on agar plates containing sucrose. In transformants the contents of certain amino acids of the aspartic and glutamic families are markedly increased, while those of aromatic amino acids are significantly decreased
Names used: SvPEPC

Nisenberg, O.; Pegg, A.E.; Welsh, P.A.; Keefer, K.; Shantz, L.M. Overproduction of cardiac S-adenosylmethionine decarboxylase in transgenic mice (2006), Biochem. J., 393, 295-302.
Organisms: Mus musculus
Natural substrates and products: key rate-controlling enzyme in the synthesis of spermidine and spermine. Overexpression of AdoMetDC does not produce an overt cardiac phenotype, but there is an increased cardiac hypertrophy after beta-adrenergic stimulation, and crosses of alpha-myosin heavy chain/ADoMetDC mice with alpha-myosin heavy chain/ornithine decarboxylase mice are lethal at an early embryonic stage
Names used: AdoMetDC

Nummela, P.; Yin, M.; Kielosto, M.; Leaner, V.; Birrer, M.J.; Holtta, E. Thymosin beta4 is a determinant of the transformed phenotype and invasiveness of S-adenosylmethionine decarboxylase-transfected fibroblasts (2006), Cancer Res., 66, 701-712.
Organisms: Homo sapiens
Substrates and products: S-adenosylmethionine decarboxylase is a key enzyme in the synthesis of polyamines essential for cell growth and proliferation. Its overexpression induces the transformation of murine fibroblasts in both sense and antisense orientations, yielding highly invasive tumors in nude mice. Thymosin B4 is a determinant of the transformed phenotype and invasiveness of S-adenosylmethionine decarboxylasetransfected fibroblasts
Cloning: expression in sense and antisense orientations in mouse NIH3T3 cells
Names used: AdoMetDC

Greco, A.; Calle, A.; Morfin, F.; Thouvenot, D.; Cayre, M.; Kindbeiter, K.; Martin, L.; Levillain, O.; Diaz, J.J. S-adenosyl methionine decarboxylase activity is required for the outcome of herpes simplex virus type 1 infection and represents a new potential therapeutic target (2005), FASEB J., 19, 1128-1130.
Organisms: Homo sapiens
Natural substrates and products: key enzyme of polyamine biosynthetic pathway
Inhibitors (-): methylglyoxal bis(guanylhydrazone)
Application: medicine (S-adenosyl methionine decarboxylase activity is required for the outcome of herpes simplex virus type 1 infection and represents a new potential therapeutic target, inhibition of the enzyme by methylglyoxal bis(guanylhydrazone) prevents HSV-1 infection)
Names used: SAMDC

Hao, Y.J.; Zhang, Z.; Kitashiba, H.; Honda, C.; Ubi, B.; Kita, M.; Moriguchi, T. Molecular cloning and functional characterization of two apple S-adenosylmethionine decarboxylase genes and their different expression in fruit development, cell growth and stress responses (2005), Gene, 350, 41-50.
Organisms: Malus domestica, Malus sylvestris
Protein: SAMDC (Q852S8) (Mill. var. domestica (Borkh.) Mansf.) [Malus domestica]; SAMDC (Q852S9) (Mill. var. domestica (Borkh.) Mansf.) [Malus sylvestris]
Natural substrates and products: MdSAMDC1 is mainly involved in fruit development and cell growth [Malus sylvestris]; MdSAMDC2 is mainly involved in stress responses [Malus domestica]
Source tissue: fruit (MdSAMDC1 is diferentially regulated in fruits depending on developmental stage and in cell suspension during the culture period, not induced by cold and salt stresses) [Malus sylvestris]; fruit (MdSAMDC2 is induced by cold and salt stresses, MdSAMDC2 is not differentially regulated in fruits depending on developmental stage and in cell suspension during the culture period) [Malus domestica]; shoot [Malus sylvestris, Malus domestica]
Names used: MdSAMDC1 [Malus sylvestris]; MdSAMDC2 [Malus domestica]

Toms, A.V.; Kinsland, C.; McCloskey, D.E.; Pegg, A.E.; Ealick, S.E. Evolutionary links as revealed by the structure of Thermotoga maritima S-adenosylmethionine decarboxylase (2004), J. Biol. Chem., 279, 33837-33846.
Organisms: Thermotoga maritima
Natural substrates and products: critical regulatory enzyme of the polyamine biosynthetic pathway
Variants: C83A (mutant proenzyme is cleaved more rapidly than the wild-type enzyme); H68A (mutant proenzyme is cleaved much more slowly than the wild-type enzyme); S55A (mutant proenzyme is cleaved more rapidly than the wild-type enzyme); S63A (the mutation traps the enzyme in the proenzyme form)
Crystal structure: hanging drop vapour diffusion method, structures of the wild-type proenzyme and the S63A mutant at 1.55 A and 1.7 A resolution

Lam, K.; Zhang, L.; Bewick, M.; Lafrenie, R.M. HSG cells differentiated by culture on extracellular matrix involves induction of S-adenosylmethione decarboxylase and ornithine decarboxylase (2005), J. Cell. Physiol., 203, 353-361.
Organisms: Homo sapiens
Natural substrates and products: adhesion-dependent expression of S-adenosylmethionine decarboxylase contributes to extracellular matrix-dependent differentiation of human salivary gland epithelial cells
Source tissue: epithelial cell (from salivary gland, culture on fibronectin-, collagen I gel-, and Matrigel-coated substrates for 12-24 h upregulates S-adenosylmethionine decarboxylase mRNA expression and enzyme activity compared to cells cultured on non-precoated substrates); salivary gland (epithelial cell, culture on fibronectin-, collagen I gel-, and Matrigel-coated substrates for 12-24 h upregulates S-adenosylmethionine decarboxylase mRNA expression and enzyme activity compared to cells cultured on non-precoated substrates)
Names used: SAM-DC

Wells, G.A.; Birkholtz, L.M.; Joubert, F.; Walter, R.D.; Louw, A.I. Novel properties of malarial S-adenosylmethionine decarboxylase as revealed by structural modelling (2006), J. Mol. Graph. Model., 24, 307-318.
Organisms: Plasmodium falciparum
Inhibitors (-): no inhibition by Tris
Variants: K15A (mutant enzyme is 50% less active compared to wild-type); K215A (mutant enzyme is 50% less active compared to wild-type); R11L (mutant enzyme is almost inactive)
Names used: PfAdoMetDC

Torrigiani, P.; Scaramagli, S.; Ziosi, V.; Mayer, M.; Biondi, S. Expression of an antisense Datura stramonium S-adenosylmethionine decarboxylase cDNA in tobacco: changes in enzyme activity, putrescine-spermidine ratio, rhizogenic potential, and response to methyl jasmonate (2005), J. Plant Physiol., 162, 559-571.
Organisms: Datura stramonium
Protein: SAMDC (Q96555)
Cloning: cDNA of Datura stramonium is introduced in Nicotiana tabacum L. cv. Xanthi in antisense orientation under the CaMV 35S promoter, by means of Agrobacterium tumefaciens and leaf disc transformation. Primary transformants efficiently transcribe the antisense SAMDC gene, but SAMDC activity and PA titers do not change. By contrast, in most transgenic shoots of the second generation, SAMDC activity is remarkably lower than in controls, and the putrescine-to-spermidine ratio is altered, mainly due to increased putrescine, even though putrescine oxidising activity (diamine oxidase, EC 1.4.3.6) does not change relative to controls. Despite the reduction in SAMDC activity, the production of ethylene, which shares with PAs the common precursor SAM, is not influenced by the foreign gene. Some plants are transferred to pots and acclimatised in a growth chamber. In these in vivo-grown second generation transgenic plants, at the vegetative stage, SAMDC activity is scarcely reduced, and PA titres do not change. Finally, the rhizogenic potential of in vitro-cultured leaf explants excised from antisense plants is significantly diminished as compared with WTones, and the response to methyl jasmonate, a stress-mimicking compound, in terms of PA conjugation, is higher and differentially affected in transgenic leaf discs relative to WT ones
Names used: SAMDC

Pillai, M.A.; Akiyama, T. Differential expression of an S-adenosyl-L-methionine decarboxylase gene involved in polyamine biosynthesis under low temperature stress in japonica and indica rice genotypes (2004), Mol. Genet. Genomics, 271, 141-149.
Organisms: Oryza sativa
Protein: S-adenosylmethionine decarboxylase proenzyme; cold-tolerant japonica cultivar Yukihikari and cold-susceptible indica variety TKM9
Natural substrates and products: S-adenosyl-L-methionine decarboxylase gene of cold-tolerant japonica cultivar Yukihikari and cold-susceptible indica variety TKM9 is differentially expressed under low temperature stress. Upon exposure to cold stress (5°C) the level of OsSAMDC transcripts in the cold-resistant Yukihihari genotype continues to increase for up to 72 h. There is no change in OsSAMDC transcription in the cold-susceptible indica cultivar TLM9 under the same conditions
Source tissue: bundle sheath (high level of OsSAMDC mRNA); inflorescence (moderate level of OsSAMDC mRNA); internode (intermediate level of OsSAMDC mRNA); leaf (high level of OsSAMDC mRNA); leaf blade (high level of OsSAMDC mRNA); node (high level of OsSAMDC mRNA); shoot (intermediate level of OsSAMDC mRNA)
Names used: OsSAMDC

Hu, W.W.; Gong, H.; Pua, E.C. Molecular cloning and characterization of S-adenosylmethionine decarboxylase genes from mustard (Brassica juncea) (2005), Physiol. Plant., 124, 25-40.
Organisms: Brassica juncea
Protein: SAMDC2 (O49972), SAMDC1 (Q42613), SAMDC4 (Q6QJ69), SAMDC3 (Q9SDM8) (SAMDC2 (O49972): S-adenosylmethionine decarboxylase proenzyme 2; cv. Indian Mustard; SAMDC1 (Q42613): S-adenosylmethionine decarboxylase proenzyme 1; cv. Indian Mustard; SAMDC4 (Q6QJ69): S-adenosylmethionine decarboxylase proenzyme 4; cv. Indian Mustard; SAMDC3 (Q9SDM8): S-adenosylmethionine decarboxylase proenzyme 3; cv. Indian Mustard)
Natural substrates and products: key enzyme involved in polyamine biosynthetic pathway
Source tissue: leaf (expression is low in young leafs and petioles, expression is upregulated differentially in response to stress such as chilling and exogenous 1-aminocyclopropane-1-carboxylic acid. Putrescine upregulates the expression of BjSAMDC1, spermidine and spermine down-regulates its expression); leaf (expression is low in young leaves and petioles, expression is upregulated differentially in response to stress such as chilling and exogenous 1-aminocyclopropane-1-carboxylic acid); expression is high in reproductive organs; root
Subunits: x * 40400, calculated from sequence; x * 40500, calculated from sequence; x * 40500, calculation from nucleotide sequence; x * 40600, calculation from nucleotide sequence
Molecular weight: 40400 Da (x * 40400, calculated from sequence); 40500 Da (x * 40500, calculated from sequence); 40500 Da (x * 40500, calculation from nucleotide sequence); 40600 Da (x * 40600, calculation from nucleotide sequence)
Names used: BjSAMDC1; BjSAMDC2; BjSAMDC3; BjSAMDC4; S-adenosylmethionine decarboxylase 1; S-adenosylmethionine decarboxylase 2; S-adenosylmethionine decarboxylase 3; S-adenosylmethionine decarboxylase 4

Hu, W.W.; Gong, H.; Pua, E.C. The pivotal roles of the plant S-adenosylmethionine decarboxylase 5' untranslated leader sequence in regulation of gene expression at the transcriptional and posttranscriptional levels (2005), Plant Physiol., 138, 276-286.
Organisms: Arabidopsis thaliana
Substrates and products: key rate-limiting enzyme located in the polyamine biosynthesis pathway. The SAMDC 5'-leader sequence participates in gene regulation at both the transcriptional and the posttranslational levels, which enables plants to sense their internal polyamine or environmental changes
Names used: SAMDC